TVP15 (SGD:S000002507)
Organism: Saccharomyces cerevisiae S288C
Type: Gene Ontology causal activity model

Annotated activities:
- TVP15 has no recorded molecular function [no data found: GO_REF:0000015]
- TVP15 acts in vesicle-mediated transport [genetic interaction: PMID 17178117]
Other statements:
- TVP15 (located in Golgi membrane) [direct assay: PMID 16107716]